RHEA:66820: P-type Mn(2+) transporter

Enzyme classification: EC 7.2.2.22, P-type Mn(2+) transporter
Equation: Mn(2+)(in) + ATP + H2O = Mn(2+)(out) + ADP + phosphate + H(+)
Left side:
- Mn(2+) [manganese(2+)] (inside): CHEBI:29035; formula Mn, charge 2; SMILES [Mn+2]
- ATP [ATP(4−)]: CHEBI:30616; formula C10H12N5O13P3, charge -4; SMILES Nc1ncnc2c1ncn2[C@@H]1O[C@H](COP(=O)([O-])OP(=O)([O-])OP(=O)([O-])[O-])[C@@H](O)[C@H]1O
- H2O [water]: CHEBI:15377; formula H2O, charge 0; SMILES O
Right side:
- Mn(2+) [manganese(2+)] (outside): CHEBI:29035; formula Mn, charge 2; SMILES [Mn+2]
- ADP [ADP(3−)]: CHEBI:456216; formula C10H12N5O10P2, charge -3; SMILES Nc1ncnc2c1ncn2[C@@H]1O[C@H](COP(=O)([O-])OP(=O)([O-])[O-])[C@@H](O)[C@H]1O
- phosphate [hydrogenphosphate]: CHEBI:43474; formula HO4P, charge -2; SMILES O=P([O-])([O-])O
- H(+) [hydron]: CHEBI:15378; formula H, charge 1; SMILES [H+]
Reaction SMILES (left to right): [Mn+2].NC1=NC=NC2=C1N=CN2[C@@H]1O[C@H](COP(=O)([O-])OP(=O)([O-])OP(=O)([O-])[O-])[C@@H](O)[C@H]1O.[H]O[H]>>[Mn+2].NC1=NC=NC2=C1N=CN2[C@@H]1O[C@H](COP(=O)([O-])OP(=O)([O-])[O-])[C@@H](O)[C@H]1O.O=P([O-])([O-])O.[H+]
Status: approved, transport across a membrane, chemically balanced.
Gene Ontology function: GO:0140613 P-type manganese transporter activity
Cross-references: MetaCyc RXN-20940

Enzymes curated in Swiss-Prot (14 proteins, 10 organisms):
- Homo sapiens (Human): ATP2C2, Calcium-transporting ATPase type 2C member 2 (O75185; physiological direction left-to-right; experimental; PMID:15831496, PMID:30923126); ATP2C1, Calcium-transporting ATPase type 2C member 1 (P98194; physiological direction left-to-right; experimental; PMID:21187401)
- Mycobacterium tuberculosis (strain ATCC 25618 / H37Rv): ctpC, Manganese-exporting P-type ATPase (P9WPT5; experimental; PMID:23482562)
- Bacillus subtilis (strain 168): yknU, Probable manganese export ABC transporter ATP-binding/permease protein YknU (O31707; physiological direction left-to-right; curator inference; PMID:37468100); yknV, Probable manganese export ABC transporter ATP-binding/permease protein YknV (O31708; physiological direction left-to-right; curator inference; PMID:37468100)
- Bos taurus (Bovine): ATP2C1, Calcium-transporting ATPase type 2C member 1 (P57709; physiological direction left-to-right; by similarity)
- Mus musculus (Mouse): Atp2c2, Calcium-transporting ATPase type 2C member 2 (A7L9Z8; physiological direction left-to-right; by similarity); Atp2c1, Calcium-transporting ATPase type 2C member 1 (Q80XR2; physiological direction left-to-right; by similarity)
- Mycobacterium bovis (strain ATCC BAA-935 / AF2122/97): ctpC, Manganese-exporting P-type ATPase (P0A503; by similarity)
- Mycobacterium leprae (strain TN): ctpC, Manganese-exporting P-type ATPase (Q9CCL1; by similarity)
- Mycobacterium tuberculosis (strain CDC 1551 / Oshkosh): ctpC, Manganese-exporting P-type ATPase (P9WPT4; by similarity)
- Pongo abelii (Sumatran orangutan) (Pongo pygmaeus abelii): ATP2C1, Calcium-transporting ATPase type 2C member 1 (Q5R5K5; physiological direction left-to-right; by similarity)
- Rattus norvegicus (Rat): Atp2c1, Calcium-transporting ATPase type 2C member 1 (Q64566; physiological direction left-to-right; by similarity); Atp2c2, Calcium-transporting ATPase type 2C member 2 (Q8R4C1; physiological direction left-to-right; by similarity)

Literature: PMID:11134055, PMID:23482562, PMID:21187401
